Organism: Homo sapiens
Source: HGNC, mainclass

Members (3):
- NR1I2, NR1I3, VDR

Category: Nuclear receptor subfamily 1 group I